Cyp24a1 (MGI:MGI:88593)
Organism: Mus musculus
Type: Gene Ontology causal activity model

Annotated activities:
- Cyp24a1 has 25-hydroxycholecalciferol-24-hydroxylase activity [mutant phenotype: PMID 15225763]
- Cyp24a1 acts causally upstream of or within vitamin D metabolic process [mutant phenotype: PMID 15225763]
Other statements:
- Cyp24a1 (located in mitochondrion (part of brain)) [high throughput direct assay: PMID 14651853]
- Cyp24a1 (located in mitochondrion (part of liver)) [high throughput direct assay: PMID 14651853]
- Cyp24a1 (located in mitochondrion (part of metanephros)) [high throughput direct assay: PMID 14651853]
- Cyp24a1 (located in mitochondrion) [high throughput direct assay: PMID 18614015]